Urea (cpd00073) in ModelSEED biochemistry

formula CH4N2O, charge 0, mass 60.0; SMILES NC(N)=O; InChIKey XSQUKJJJFZCRTK-UHFFFAOYSA-N

Synonyms: 1728; Carbamide; E927b; H2NC(O)NH2; Harnstoff; Karbamid; basodexan; bromisovalum

KEGG C00086; MetaCyc UREA; ChEBI 16199; BiGG urea

Formed in:
- H2O + L-Arginine => Ornithine + Urea (rxn00394, EC 3.5.3.1)
- H2O + Glycocyamine => Glycine + Urea (rxn00561, EC 3.5.3.2)
- Ureidoglycolate <=> Glyoxalate + Urea (rxn00562, EC 4.3.2.3)
- H2O + N-Amidino-L-aspartate => L-Aspartate + Urea (rxn00563, EC 3.5.3.14)
- H2O + 3-Guanidinopropanoate => Urea + beta-Alanine (rxn00662, EC 3.5.3.17)
- H2O + Agmatine => Urea + Putrescine (rxn00858, EC 3.5.3.11)
- H2O + 1,4-Diguanidinobutane => Urea + Agmatine (rxn01031, EC 3.5.3.20)
- H2O + Creatine => Urea + Sarcosine (rxn01142, EC 3.5.3.3)
- H2O + Methylguanidine => Urea + Methanamine (rxn01162, EC 3.5.3.16)
- H2O + 4-Guanidinobutanoate => Urea + GABA (rxn01462, EC 3.5.3.7)
- 2 H2O + Malonylurea => H+ + Urea + Malonate (rxn01542, EC 3.5.2.1)
- H2O + Allantoate <=> Urea + Ureidoglycolate (rxn01746, EC 3.5.3.4)
- H2O + D-Arginine => Urea + D-Ornithine (rxn01779, EC 3.5.3.10)
- H2O + 2-Oxo-5-guanidinopentanoate => Urea + 2-Oxo-5-aminovalerate (rxn02327)
- H2O + Amidinoproclavaminate => Urea + Proclavaminate (rxn03658, EC 3.5.3.22)
- H2O + H+ + Biuret => CO2 + NH3 + Urea (rxn03848, EC 3.5.1.84)
- H2O [inside] + ATP [inside] + Urea [outside] => ADP [inside] + Phosphate [inside] + H+ [inside] + Urea [inside] (rxn05157)
- Urea [outside] <=> Urea [inside] (rxn05667)
- H2O + 5-Methylbarbiturate => Urea + Methylmalonate (rxn06512, EC 3.5.2.1)
- H2O + Malonuric acid => H+ + Urea + Malonate (rxn07445, EC 3.5.1.95)
- 2 H+ [outside] + Urea [outside] <=> 2 H+ [inside] + Urea [inside] (rxn09653)
- 2 H2O + 5-Methylbarbiturate => 2 H+ + Urea + Methylmalonate (rxn11578, EC 3.5.2.1)
- H2O + N1-aminopropylagmatine => Urea + Spermidine (rxn22961, EC 3.5.3.-, 3.5.3.24)
- H2O + Canavanine => H+ + Urea + Canaline (rxn23849, EC 3.5.3.1)
- H2O + L-Arginine => Urea + Ornithine (rxn30090)
- Urea [outside] + Na+ [outside] <=> Urea [inside] + Na+ [inside] (rxn34450)
- H2O + Ureidoglycine => NH3 + Glyoxalate + Urea (rxn50249)
- H2O + Protein-L-Arginines <=> Urea + a [protein]-L-ornithine (rxn57275)
Consumed in:
- H2O + 2 H+ + Urea => CO2 + 2 NH3 (rxn00101, EC 3.5.1.5)
- ATP + Urea + H2CO3 <=> ADP + Phosphate + H+ + Allophanate (rxn00560, EC 6.3.4.6)
- Urea <=> H2O + Cyanamide (rxn00564, EC 4.2.1.69)
- H2O + ATP + CO2 + Urea <=> ADP + Phosphate + 2 H+ + Allophanate (rxn12897, EC 6.3.4.6)
- Urea => CO2 + 2 NH3 (rxn31101)
- 2 H2O + 2 Urea => 2 CO2 + 3 NH3 (rxn31388)
- Urea <=> NH3 + Cyanate (rxn49675)
- H2O + Urea => NH3 + Carbamate (rxn49676)